Hsd17b7 (3-keto-steroid reductase/17-beta-hydroxysteroid dehydrogenase 7, Q62904), Rattus norvegicus
============================================================

Lipid metabolism enzyme curated in SwissLipids (SLP:000001306). Curated reactions: 1.

1. estrone + NADPH + H(+) => 17beta-estradiol + NADP(+) (RHEA:24618)